USP33: pathway-derived functional interactions
Reactome functional interaction network. Organism: Homo sapiens.

USP33 acts on [catalysis] ROBO1.
USP33 is functionally linked, without direction, to [same complex] ADRB2, ARRB2, CCP110.